MNXR151663: Cardiolipin synthase (cho)

Reaction: CMP + Cardiolipin = Phosphatidylglycerol(1-) + CDP-diacylglycerol(2-)
Not balanced or not checked.
Compounds:
- CMP (MNXM1103302; chebi:60377), C9H12N3O8P, charge -2, SMILES NC1=NC(=O)N([C@@H]2O[C@H](COP(=O)([O-])[O-])[C@@H](O)[C@H]2O)C=C1
- Cardiolipin (MNXM731151; biggM:clpn_cho), C13H16O17P2*4, charge -2, SMILES [*]C(=O)OC[C@H](COP(=O)([O-])OCC(O)COP(=O)([O-])OC[C@@H](COC([*])=O)OC([*])=O)OC([*])=O
- Phosphatidylglycerol(1-) (MNXM725994; biggM:pglyc_cho), C8H12O10P*2, charge -1, SMILES [*]C(=O)OCC(COP(=O)([O-])OCC(O)CO)OC([*])=O
- CDP-diacylglycerol(2-) (MNXM732258; biggM:cdpdag_cho)
EC numbers: 2.7.8.41 (cardiolipin synthase (CMP-forming))

The same reaction in each source database:
- BiGG CLS_cho (Cardiolipin synthase (cho)): CMP C9H12N3O8P + H+ + Cardiolipin = CDP-diacylglycerol(2-) + Phosphatidylglycerol(1-)
